Automatic matches of the figure's words to Homo sapiens gene names (unchecked): PLG, FAS, CCL3, BAD, BAX, MMP1, CCR5

Caption: Mechanisms of Amniotic Epithelial Cells in Preterm Birth Pathogenesis. The amniotic membrane consists of five layers: amniotic epithelial cells, basement membrane, compact layer, amniotic mesenchymal cells, spongy layer. Bacterial infection and TNF-α act on TLRs on AECs, activating the NF-κB pathway and triggering an inflammatory response, leading to the production of inflammatory factors: IL-1β, IL-6, TNF-α, and COX-2. These inflammatory factors regulate chemokines MMPs and TIMPs, resulting in ECM degradation. Meanwhile, COX-2 promotes the secretion of PGE2 and PGF2α, causing uterine myometrial contractions and cervical maturation. The MAPK and JAK/STAT pathways amplify this inflammatory effect. TNF-α can also induce cell senescence through the activation of p38/MAPK, leading to the secretion of SASPs. EVs containing proteins, nucleic acids, and lipids. For instance, the overexpression of miR-548az-5p enhancing SASPs, while miR-3928-3p negatively regulates CCL3 through the CCL3-CCR5 axis and induces labor initiation signals. ROS generated by neutrophil-derived NETs can induce cellular senescence via the p38/MAPK pathway or lead to apoptosis through the ERK1/2 pathway. Upregulated cortisol and downregulated progesterone can activate the tPA/plasmin system, causing Fas-mediated apoptosis or induce cellular senescence through GR. Inflammatory factors, cellular senescence, and apoptosis can all enhance EMT, weaken MET, reduce amniotic membrane stability, and induce preterm labor. This figure was created by Figdraw
Paper: The role of amniotic epithelial cells in preterm birth: mechanisms and clinical implications. Lulu Meng, et al. Front Cell Dev Biol. 2025;13(NA). PMC12411498, F1
Pathway figure: Amniotic Epithelial Cells in Preterm Birth Pathogenesis
